Pathway: isopentenyl diphosphate biosynthesis via DXP pathway
Organism: Burkholderia multivorans (strain ATCC 17616 / 249)

Class: Isoprenoid biosynthesis

Sub-pathway: isopentenyl diphosphate from 1-deoxy-D-xylulose 5-phosphate
Step 1 of 6: 1-deoxy-D-xylulose 5-phosphate reductoisomerase, gene dxr (Bmul_1263), UniProt A9AIM0, EC 1.1.1.267
  1-deoxy-D-xylulose 5-phosphate + NADPH + H(+) => 2-C-methyl-D-erythritol 4-phosphate + NADP(+) [RHEA:13717]
  Cofactors: Mg(2+), Mn(2+)
  Function: Catalyzes the NADPH-dependent rearrangement and reduction of 1-deoxy-D-xylulose-5-phosphate (DXP) to 2-C-methyl-D-erythritol 4-phosphate (MEP).
  Evidence for the pathway: by sequence model
Step 2 of 6: 2-C-methyl-D-erythritol 4-phosphate cytidylyltransferase, gene ispD (Bmul_1328), UniProt A9AIT5, EC 2.7.7.60
  2-C-methyl-D-erythritol 4-phosphate + CTP + H(+) = 4-CDP-2-C-methyl-D-erythritol + diphosphate [RHEA:13429]
  Function: Catalyzes the formation of 4-diphosphocytidyl-2-C-methyl-D-erythritol from CTP and 2-C-methyl-D-erythritol 4-phosphate (MEP).
  Evidence for the pathway: by sequence model
Step 3 of 6: 4-diphosphocytidyl-2-C-methyl-D-erythritol kinase, gene ispE (Bmul_0514), UniProt A9AEY9, EC 2.7.1.148
  4-CDP-2-C-methyl-D-erythritol + ATP = 4-CDP-2-C-methyl-D-erythritol 2-phosphate + ADP + H(+) [RHEA:18437]
  Evidence for the pathway: by sequence model
Step 4 of 6: 2-C-methyl-D-erythritol 2,4-cyclodiphosphate synthase, gene ispF (Bmul_1329), UniProt A9AIT6, EC 4.6.1.12
  4-CDP-2-C-methyl-D-erythritol 2-phosphate = 2-C-methyl-D-erythritol 2,4-cyclic diphosphate + CMP [RHEA:23864]
  Cofactors: a divalent metal cation
  Evidence for the pathway: by sequence model
